Category: Ruffle membrane
Organism: Homo sapiens
Source: UniProt location, location

Members (61):
- ABCA7, ADGRE2, AIF1, AIF1L, APC, APPL2, ARHGAP45, ARHGEF2, ARHGEF4, CFL1, CIB1, CLASP2, CORO1C, DIAPH1, EPHA2, EPS8, ERBB2, EZR, FAM107A, FAP, FERMT1, FGD2, FGD5, FGR, IFIT5, ITGB1, KANK1, KCNN4, KSR1, LCP1, MACF1, MTMR6, MTMR9, MYO1C, MYO6, NF2, PACSIN1, PACSIN2, PAK1, PDE4A, PDE9A, PDPN, PDXP, PIP5K1C, PPP1R9B, PSD, PSD2, PSD3, PSD4, PTPRJ
- RASGRP2, RIGI, SH2D3C, SH3BGRL3, SPATA13, SPRY2, SPRY4, TESC, THEM4, TLN1, WWC1